# RING-type E3 ubiquitin transferase
Class: enzyme

Members:
tripartite motif containing 21: TRIM21 (tripartite motif containing 21)
tripartite motif containing 38: TRIM38 (tripartite motif containing 38)